Caption: Kelch-like ECH-associated protein 1 (Nrf2-Keap1)-antioxidant response element (ARE) pathway. Under basal conditions, the Nrf2/Keap1 complex is a prerequisite for its subsequent polyubiquitination, resulting in proteasomal degradation of this complex. Under oxidative stress, free Nrf2 can translocate to the nucleus and activate ARE-related gene transcription. The signaling steps that are affected by phytochemicals in the Nrf2-signaling axis are presented.
Paper: Phytochemicals as Anti-Inflammatory Agents in Animal Models of Prevalent Inflammatory Diseases. Seong Ah Shin, et al. Molecules. 2020 Dec;25(24):5932. PMC7765227, F4
Pathway figure: Kelch-like ECH-associated protein 1 (Nrf2-Keap1)-antioxidant response element (ARE) pathway
